A compound

## Properties
Formula: C20H40O2
Exact mass: 312.3028
Mol weight: 312.53

## Reactions
Eicosanoyl-CoA + H2O <=> CoA + this compound (R08175, EC 3.1.2.2)

## Pathways
Biosynthesis of unsaturated fatty acids (map01040)

## Classification
Compounds with biological roles > Lipids > Fatty acids > Saturated fatty acids
Lipids > FA  Fatty acyls > FA01 Fatty Acids and Conjugates > FA0101 Straight chain fatty acids
Phytochemical compounds > Fatty acids related compounds > Fatty acids > Saturated fatty acids

Name of this compound: Icosanoic acid
KEGG compound C06425
Also called: Eicosanoic acid; Arachidic acid

## Cross-references
CAS: 506-30-9
PubChem: 8660
ChEBI: 28822
LIPIDMAPS: LMFA01010020
KNApSAcK: C00001209
PDB-CCD: DCR[PDBj]
J-GLOBAL: J2.607G
